Reaction: ATP + Glycine + L-gamma-Glutamyl-L-alpha-aminobutyrate <-> ADP + Phosphate + Ophthalmic acid (SABIO-RK)